Text mining of the figure suggests these Homo sapiens genes: IL33, CD36, TLR4, NLRP3
Text mining of the figure suggests these Mus musculus genes: Cd36, Fasl, Tlr4, Nlrp3

Caption: NF-κB and ER stress in three phases of AS. (A) Atherogenesis. Endothelial dysfunction as an initial event in atherogenesis is induced by NF-κB and downstream inflammatory mediators. The SREBP pathway is induced by ER stress and aggravates endothelial dysfunction. SREBP- and NF-κB-induced NLRP3 inflammasome contributes to atherogenesis. Chemokines induced by NF-κB attract lymphocytes and trigger endothelial inflammation. NF-κB also promotes the recruitment and differentiation of monocytes by increasing the levels of adhesion molecules and M-CSF of endothelial cells. After differentiated into macrophages, UPR markers are activated, which protects macrophages from ER stress-induced apoptosis. (B) Plaque progression. This phase is characterized by foam cell formation, VSMC migration and proliferation, ECM accumulation, and NC formation. ROS/NF-κB regulates the migration and phenotypic switch of VSMCs. Circ-Sirt1 inhibits NF-κB and thus alleviates the progression of AS. Macrophages uptake oxLDL via CD36 and this triggers the NF-κB signaling pathways, which promotes the transformation into foam cells. XBP-1 also regulates foam cell formation, endothelial apoptosis and VSMC calcification. Inhibition of ER stress promotes the formation of M1 subtype and subsequent foam cell formation. In macrophages, activated NLRP3 inflammasome causes pyroptosis and apoptosis via caspase. (C) Plaque rupture. This phase is characterized by less SMCs and collagen, and more lipids and macrophages, which could involve NF-κB-FasL pathway. Macrophages induce plaque rupture by secreting MMPs, which is regulated by TLR4/NF-κB and RAGE/NF-κB signaling. Apoptosis of macrophages and VSMCs is induced by the prolonged ER stress, including PERK and IRE-XBP1. CHOP is also a mediator of apoptosis, vascular remodeling and plaque necrosis, whose expression is promoted by UPR signaling. Nrf2, as a synergistic mediator between NF-κB and ER stress, has an athero-protective role by upregulating some antioxidant enzymes. Additionally, NLRP3 inflammasome-mediated up-regulation of MMPs predisposes plaque to rupture.
Paper: NF-κB and its crosstalk with endoplasmic reticulum stress in atherosclerosis. Wenjing Li, et al. Front Cardiovasc Med. 2022;9:988266. PMC9530249, F2
Pathway figure: NFKB and its crosstalk with endoplasmic reticulum stress in atherosclerosis
